Ubidecarenone (cpd08232) in ModelSEED biochemistry

formula C59H90O4, charge 0, mass 862.0; SMILES COC1=C(OC)C(=O)C(C/C=C(\C)CC/C=C(\C)CC/C=C(\C)CC/C=C(\C)CC/C=C(\C)CC/C=C(\C)CC/C=C(\C)CC/C=C(\C)CC/C=C(\C)CCC=C(C)C)=C(C)C1=O; InChIKey ACTIUHUUMQJHFO-UPTCCGCDSA-N

Synonyms: 2-((all-E)-3,7,11,15,19,23,27,31,35,39-decamethyl-2,6,10,14,18,22,26,30,34,38-tetracontadecaenyl)-5,6-dimethoxy-3-methyl-p-benzoquinone; 2-[(2E,6E,10E,14E,18E,22E,26E,30E,34E)-3,7,11,15,19,23,27,31,35,39-decamethyltetraconta-2,6,10,14,18,22,26,30,34,38-decaen-1-yl]-5,6-dimethoxy-3-methyl-1,4-benzoquinone; 2-[(2E,6E,10E,14E,18E,22E,26E,30E,34E)-3,7,11,15,19,23,27,31,35,39-decamethyltetraconta-2,6,10,14,18,22,26,30,34,38-decaen-1-yl]-5,6-dimethoxy-3-methylcyclohexa-2,5-diene-1,4-dione; Adelir; CoQ10; Coenzyme Q10; Q 199; Q10

KEGG C11378; MetaCyc UBIQUINONE-10; ChEBI 46245; BiGG q10

Formed in:
- Acceptor + ubiquinol(10) <=> Ubidecarenone + Donor-H2 (rxn25514)
- H+ + Nitrate + ubiquinol(10) <=> H2O + Nitrite + Ubidecarenone (rxn37047, EC 1.7.5.1, 1.7.99.4)
- O2 + Methane + ubiquinol(10) => H2O + Methanol + Ubidecarenone (rxn37119, EC 1.14.18.3)
- O2 + 2 ubiquinol(10) => 2 H2O + 2 Ubidecarenone (rxn37156, EC 1.10.3.11)
- O2 [inside] + 4 H+ [inside] + 2 ubiquinol(10) [inside] => 2 H2O [inside] + 4 H+ [outside] + 2 Ubidecarenone [inside] (rxn37453, EC 1.10.3.-)
- ubiquinol(10) + Oxidized-Ferroproteins <=> 2 H+ + Ubidecarenone + Reduced-Ferroproteins (rxn39009, EC 1.-.-.-)
Consumed in:
- H2O + NH3 + Ubidecarenone => CO2 + 7 H+ + rhodoquinone-10 (rxn25515)
- Quinate + Ubidecarenone => 5-Dehydroquinate + ubiquinol(10) (rxn35598, EC 1.1.5.8)
- H+ + Ubidecarenone + Reduced nicotinamide riboside => N-Ribosylnicotinamide + ubiquinol(10) (rxn35614, EC 1.10.99.2)
- H2O + Phenylacetyl-CoA + 2 Ubidecarenone => Phenylglyoxylyl-CoA + 2 ubiquinol(10) (rxn35641, EC 1.17.5.1)
- 2 H2S2O3 + Ubidecarenone <=> Tetrathionate + ubiquinol(10) (rxn35657, EC 1.8.5.2)
- H2O + D-Alanine + Ubidecarenone => NH3 + Pyruvate + ubiquinol(10) (rxn36675, EC 1.4.5.-)
- S-Dihydroorotate + Ubidecarenone => Orotate + ubiquinol(10) (rxn36699, EC 1.3.5.2)
- D-Lactate + Ubidecarenone => Pyruvate + ubiquinol(10) (rxn36708, EC 1.1.-.-)
- beta-D-Glucose + Ubidecarenone => Gluconolactone + ubiquinol(10) (rxn36728, EC 1.1.5.2)
- L-Malate + Ubidecarenone => Oxaloacetate + ubiquinol(10) (rxn36762, EC 1.1.5.4)
- NADH + H+ + Ubidecarenone => NAD + ubiquinol(10) (rxn36773, EC 1.6.5.2, 1.6.5.3)
- NADPH + H+ + Ubidecarenone => NADP + ubiquinol(10) (rxn36841, EC 1.6.5.2)
- Ethanol + Ubidecarenone => Acetaldehyde + ubiquinol(10) (rxn37036, EC 1.1.5.5)
- D-Proline + Ubidecarenone => H+ + 1-Pyrroline-2-carboxylate + ubiquinol(10) (rxn37043, EC 1.4.5.-)
- Formate + H+ + Ubidecarenone => CO2 + ubiquinol(10) (rxn37052, EC 1.1.5.6)
- Ubidecarenone + 9,9'-Di-cis-zeta-carotene => 7,9,9'-tricis-Neurosporene + ubiquinol(10) (rxn37057)
- Ubidecarenone + 7,9,9'-tricis-Neurosporene => 7,9,7',9'-Tetra-cis-lycopene + ubiquinol(10) (rxn37062)
- H2O + Pyruvate + Ubidecarenone => CO2 + Acetate + ubiquinol(10) (rxn37077, EC 1.2.5.1)
- H2O + Caffeine + Ubidecarenone => 1,3,7-Trimethyluric acid + ubiquinol(10) (rxn37084, EC 1.17.5.2)
- 2 Ubidecarenone + 9,9'-Di-cis-zeta-carotene => 7,9,7',9'-Tetra-cis-lycopene + 2 ubiquinol(10) (rxn37132, EC 1.3.5.6)
- Glycerol-3-phosphate + Ubidecarenone => Glycerone-phosphate + ubiquinol(10) (rxn37441, EC 1.1.5.3, 1.1.99.5)
- Shikimate + Ubidecarenone => 3-Dehydroshikimate + ubiquinol(10) (rxn37553, EC 1.1.5.8)
- Succinate + Ubidecarenone => Fumarate + ubiquinol(10) (rxn37563, EC 1.3.5.1)
- NADH [inside] + H+ [inside] + Na+ [inside] + Ubidecarenone [inside] => NAD [inside] + Na+ [outside] + ubiquinol(10) [inside] (rxn37571, EC 1.6.5.8)
- L-Lactate + Ubidecarenone => Pyruvate + ubiquinol(10) (rxn38894)
- 2 H+ + Ubidecarenone => ubiquinol(10) (rxn38985)
- 2 NADH + Ubidecarenone => 2 NAD + ubiquinol(10) (rxn39008, EC 1.6.99.5)
- H+ + Sulfite + H2S + Ubidecarenone <=> H2S2O3 + ubiquinol(10) (rxn50795)
- trans-4-Hydroxy-L-proline + Ubidecarenone => H+ + 3-Hydroxy-L-1-pyrroline-5-carboxylate + ubiquinol(10) (rxn53326)
- GSH + H+ + H2S + Ubidecarenone => S-Sulfanylglutathione + ubiquinol(10) (rxn55290)